Mix23 (MGI:MGI:2146423)
GO-CAM causal activity model. Organism: Mus musculus.

Annotated activities:
- Mix23 has no recorded molecular function [no data found: GO_REF:0000015]
- Mix23 has no recorded biological process [no data found: GO_REF:0000015]
Other statements:
- Mix23 (located in mitochondrion) [high throughput direct assay: PMID 18614015]